lncRNA: TINCR (TINCR ubiquitin domain containing)
Species: Homo sapiens
Database: OmniPath curated lncRNA targets

Targets, direction not stated (5):
- CDKN2B (cyclin dependent kinase inhibitor 2B): ncRDeathDB; PMID 25728677
- SP1 (Sp1 transcription factor): ncRDeathDB; PMID 25728677
- STAU1 (staufen double-stranded RNA binding protein 1): ncRDeathDB; PMID 25728677
- CDKN1A (cyclin dependent kinase inhibitor 1A): ncRDeathDB; PMID 25728677
- KLF2 (KLF transcription factor 2): ncRDeathDB; PMID 25728677
